L-leucine biosynthesis in Staphylococcus epidermidis (strain ATCC 35984 / DSM 28319 / BCRC 17069 / CCUG 31568 / BM 3577 / RP62A)

Class: Amino-acid biosynthesis

Sub-pathway: L-leucine from 3-methyl-2-oxobutanoate
Step 1 of 4: 2-isopropylmalate synthase, gene leuA (SERP1669), UniProt Q5HMF9, EC 2.3.3.13
  3-methyl-2-oxobutanoate + acetyl-CoA + H2O = (2S)-2-isopropylmalate + CoA + H(+) [RHEA:21524]
  Cofactors: Mn(2+)
  Location: Cytoplasm
  Function: Catalyzes the condensation of the acetyl group of acetyl-CoA with 3-methyl-2-oxobutanoate (2-ketoisovalerate) to form 3-carboxy-3-hydroxy-4-methylpentanoate (2-isopropylmalate).
  Evidence for the pathway: by sequence model
Step 2 of 4: 3-isopropylmalate dehydratase large subunit, gene leuC (SERP1671), UniProt Q5HMF7, EC 4.2.1.33
  (2R,3S)-3-isopropylmalate = (2S)-2-isopropylmalate [RHEA:32287]
  Cofactors: [4Fe-4S] cluster
  Function: Catalyzes the isomerization between 2-isopropylmalate and 3-isopropylmalate, via the formation of 2-isopropylmaleate.
  Evidence for the pathway: by sequence model
Step 2 of 4: 3-isopropylmalate dehydratase small subunit, gene leuD (SERP1672), UniProt Q5HMF6, EC 4.2.1.33
  (2R,3S)-3-isopropylmalate = (2S)-2-isopropylmalate [RHEA:32287]
  Function: Catalyzes the isomerization between 2-isopropylmalate and 3-isopropylmalate, via the formation of 2-isopropylmaleate.
  Evidence for the pathway: by sequence model
Step 3 of 4: 3-isopropylmalate dehydrogenase, gene leuB (SERP1670), UniProt Q5HMF8, EC 1.1.1.85
  (2R,3S)-3-isopropylmalate + NAD(+) = 4-methyl-2-oxopentanoate + CO2 + NADH [RHEA:32271]
  Cofactors: Mg(2+), Mn(2+)
  Location: Cytoplasm
  Function: Catalyzes the oxidation of 3-carboxy-2-hydroxy-4-methylpentanoate (3-isopropylmalate) to 3-carboxy-4-methyl-2-oxopentanoate. The product decarboxylates to 4-methyl-2 oxopentanoate.
  Evidence for the pathway: by sequence model
Step 4 of 4: Probable branched-chain-amino-acid aminotransferase, gene ilvE (SERP0195), UniProt Q5HRJ8, EC 2.6.1.42
  L-leucine + 2-oxoglutarate = 4-methyl-2-oxopentanoate + L-glutamate [RHEA:18321]
  L-isoleucine + 2-oxoglutarate = (S)-3-methyl-2-oxopentanoate + L-glutamate [RHEA:24801]
  L-valine + 2-oxoglutarate = 3-methyl-2-oxobutanoate + L-glutamate [RHEA:24813]
  Cofactors: pyridoxal 5'-phosphate
  Function: Acts on leucine, isoleucine and valine.
